LRFN1: pathway-derived functional interactions
Reactome functional interaction network. Organism: Homo sapiens.

- LRFN1 is functionally linked, without direction, to [same complex, shared input] DLG1, DLG3, DLG4, GRIA1, GRIA3, GRIA4, GRIN1, GRIN2A, GRIN2B, GRIN2C, GRIN2D.